A lipid-related gene of Macaca mulatta (LIPID MAPS Proteome Database).

KEGG pathways: PPAR signaling pathway
GO function: lipid binding (IEA)
GO process: sperm motility (IEA); vitamin E biosynthetic process (IEA)
GO component: extracellular space (IEA)
Domains: Bactericidal permeability-increasing protein, alpha/beta domain; Lipid-binding serum glycoprotein, C-terminal; Lipid-binding serum glycoprotein, N-terminal; Lipid-binding serum glycoprotein, conserved site

This is PLTP, phospholipid transfer protein (Macaca mulatta).